myristoyl-D-asparaginyl-butan-2-aminyl-malonyl-SAM-[ClbH non-ribosomal peptide synthase] (cpd48638) in ModelSEED biochemistry

formula C54H90N12O17PR2S2, charge 1; SMILES *[NH2+][C@@H](COP(=O)([O-])OCC(C)(C)[C@@H](O)C(=O)NCCC(=O)NCCSC(=O)[C@H](CC[S@+](C)C[C@H]1O[C@@H](n2cnc3c(N)ncnc32)[C@H](O)[C@@H]1O)NC(=O)CC(=O)CC[C@H](C)NC(=O)[C@@H](CC(N)=O)NC(=O)CCCCCCCCCCCCC)C(*)=O

MetaCyc C14-Asn-C4aminyl-Malonyl-Sam-ClbH-NRPS

Formed in:
- myristoyl-D-asparaginyl-butan-2-aminyl-malonyl-[ClbC polyketide synthase] + S-adenosyl-L-methionyl-[ClbH non-ribosomal peptide synthase] <=> H+ + myristoyl-D-asparaginyl-butan-2-aminyl-malonyl-SAM-[ClbH non-ribosomal peptide synthase] + a holo [ClbB polyketide synthase] (rxn57866)
Consumed in:
- myristoyl-D-asparaginyl-butan-2-aminyl-malonyl-SAM-[ClbH non-ribosomal peptide synthase] <=> H+ + 5-Methylthioadenosine + myristoyl-D-asparaginyl-butan-2-aminyl-malonyl-1-aminocyclopropane-1-carboxyl-[ClbH non-ribosomal peptide synthase] (rxn57530)